Organism: Homo sapiens

Components:
MIER1 (Mesoderm induction early response protein 1, UniProt Q8N108)
HDAC2 (Histone deacetylase 2, UniProt Q92769)

EC: 3.5.1.98
Rhea reactions: RHEA:58196
Evidence: biological system reconstruction evidence based on paralogy evidence used in manual assertion (ECO:0005546)
References: PMID 28046085, PMID 12482978, PMID 37099381

Complex: MIER1 histone deacetylase complex, HDAC2 variant
Complex Portal accession: CPX-9162
Also called: MIER1 transcriptional corepressor complex

Class I histone deacetylase complex with a role in transcriptional repression, by acting as an epigenetic eraser removing acetyl groups from histone tails. This results in the loss of binding sites for regulatory reader proteins and causes chromatin compaction by restoring the positive charge on histone tails. May act downstream of the Polycomb repressive 2 family of complexes to expand regions of repressed chromatin and may bind and deposit histone octamers onto nucleosome-depleted regions of DNA.

Gene Ontology: histone deacetylase activity (GO:0004407); histone deacetylase complex (GO:0000118); transcription corepressor activity (GO:0003714)